# ZSCAN21 (zinc finger and SCAN domain containing 21)

Organism: Homo sapiens
Source: CollecTRI2
Regulator class: DNA-binding transcription factor
Content: signed links from curated resources and from text mining of abstracts (ExTRI2); counts in brackets are statements of an increase or a decrease

Activated targets (2):
- SNCA (synuclein alpha): ExTRI2, GEREDB (4 up, 3 down); PMID 19549071, 26907683, 24080388, 30485814, 26002080
- SNCB (synuclein beta): ExTRI2; PMID 24080388
